Organism: Bacillales
Source: RegPrecise 3
Regulator type: Transcription factor
Regulation mode: activator
Genomes: Oceanobacillus iheyensis HTE831 (2 genes); Bacillus subtilis subsp. subtilis str. 168 (2 genes); Bacillus licheniformis DSM 13 (2 genes); Bacillus pumilus SAFR-032 (2 genes); Paenibacillus sp. JDR-2 (2 genes); Bacillus amyloliquefaciens FZB42 (2 genes)
Most common sites: AAAGTGCGTACTTC, AAAGTGCCTACTTC, AAAGTGCGTACTAT, AAAGTGCGTACTTG

Regulated gene orthologs, most conserved first:
- hxlA (3-hexulose-6-phosphate synthase (EC 4.1.2.43)): 6 of 6 genomes (OB2806, BSU03460, BLi02805, BPUM_2333, Pjdr2_1185, RBAM_003630)
- hxlB (6-phospho-3-hexuloisomerase (EC 5.3.1.27)): 6 of 6 genomes (OB2807, BSU03450, BLi02804, BPUM_2332, Pjdr2_1184, RBAM_003620)

Regulog: HxlR - Bacillales
Biological process: Ribulose monophosphate pathway
Effector: Formaldehyde
Regulator family: HxlR
